Protein BcsF homolog (bcsF, b3537, UniProt P0ADJ5)

Organism: Escherichia coli K-12 MG1655
General function: plasma membrane

Gene Ontology:
Function: integral component of membrane; plasma membrane